Pathway figure: Exposure of Candida albicans B (1,3)-glucan is promoted by activation of the Cek1 pathway
Paper: Exposure of Candida albicans β (1,3)-glucan is promoted by activation of the Cek1 pathway. Tian Chen, et al. PLoS Genet. 2019 Jan;15(1):e1007892. PMC6372213, F1
Text mining of the figure suggests these Homo sapiens genes: CDC42, MAP2K6, MAP2K7, MAPK14, MAP2K5, MAPK1, MAPK3, MAP2K4, PAK4, MAPK13, MAPK12, MAP2K3, MAPK10, MAPK11, PAK1, PAK2, MAPK8, MAPK9, PAK5, PAK6, PAK3

Caption: The Cek1 and Mkc1 MAP kinase cascades, and their respective upstream activator signaling proteins are shown. Rho1 activates protein kinase C (Pkc1), which activates the Mkc1 MAP kinase cascade. Cdc42 activates the PAK kinase Cst20 which activates the Cek1 MAP kinase cascade.
